Organism: Pseudomonas putida KT2440
Source: RegPrecise 3
Regulator type: Transcription factor
Size: 1 genes in 1 operons
Method: comparative genomics reconstruction; positions are relative to the first gene's start codon

Regulated operons:
Operon yjiS
  Site: TACAGTT-(17)-TTCAGTC-(13)-TTCTGTA-(23)-ATCTGTA at -50 (score 16.3)
  yjiS (PP5274): putative cytoplasmic protein of unknown function DUF1127

Regulon: YjiR regulon
Regulator family: GntR/MocR
Regulator locus tag: PP5275
Regulog: YjiR - Pseudomonadaceae
